Curated chemical-gene interactions, Comparative Toxicogenomics Database
Organism: Rattus norvegicus

The compound results in decreased expression of protein:
- Ccn2, Il1b, Il6, Rela, Tgfb1 (PMID 25852135)

The compound results in increased expression of protein:
- Il10 (PMID 25852135)

Interactions in context:
- the compound inhibits the reaction [Carbon Tetrachloride results in increased expression of CCN2 protein] (PMID 25852135)
- the compound inhibits the reaction [Carbon Tetrachloride results in increased expression of CCNA2 mRNA] (PMID 25852135)
- the compound inhibits the reaction [Carbon Tetrachloride results in increased activity of GGT1 protein] (PMID 25852135)
- the compound inhibits the reaction [Carbon Tetrachloride results in increased activity of GPT protein] (PMID 25852135)
- the compound promotes the reaction [Carbon Tetrachloride results in increased expression of IL10 protein] (PMID 25852135)
- the compound inhibits the reaction [Carbon Tetrachloride results in increased expression of IL1B protein] (PMID 25852135)
- the compound inhibits the reaction [Carbon Tetrachloride results in increased expression of IL6 protein] (PMID 25852135)
- the compound affects the reaction [Carbon Tetrachloride results in increased expression of MMP13 protein] (PMID 25852135)
- the compound inhibits the reaction [Carbon Tetrachloride results in increased expression of RELA protein] (PMID 25852135)
- the compound inhibits the reaction [Carbon Tetrachloride results in increased expression of TGFB1 mRNA] (PMID 25852135)
- the compound inhibits the reaction [Carbon Tetrachloride results in increased expression of TGFB1 protein] (PMID 25852135)

Effects on cell and tissue processes:
- the compound inhibits the reaction [Carbon Tetrachloride results in increased collagen fibril organization], in Liver (PMID 25852135)
- the compound inhibits the reaction [[Carbon Tetrachloride affects collagen metabolic process] which results in increased abundance of Hydroxyproline], in Liver (PMID 25852135)
- the compound inhibits the reaction [[Carbon Tetrachloride results in increased detection of oxidative stress] which results in decreased abundance of Glutathione], in Liver (PMID 25852135)
- the compound inhibits the reaction [[Carbon Tetrachloride results in increased detection of oxidative stress] which results in increased abundance of Malondialdehyde], in Liver (PMID 25852135)
- the compound inhibits the reaction [[Carbon Tetrachloride results in increased lipid oxidation] which results in increased abundance of Malondialdehyde], in Liver (PMID 25852135)

Compound: theanine (MeSH C026166)
